Organism: Homo sapiens
Category: Metabolite Pathway / Drug Action

## Summary
Bosutinib is a tyrosine kinase inhibitor used to treat chronic myelogenous leukemia (CML), a cancer characterized by increased and unregulated growth of white blood cells in the bone marrow and the accumulation of these cells in the blood. The cause of CML pathophysiology is the BCR-ABL fusion protein - the result of a genetic abnormality known as the Philadelphia chromosome in which Abelson Murine Leukemia viral oncogene homolog 1 (ABL1) translocates within the Breakpoint Cluster Region (BCR) gene on chromosome 22. BCR-ABL is a cytoplasm-targeted constitutively active tyrosine kinase that activates several oncogenic pathways which promote increased cell proliferation and survival including the MAPK/ERK Pathway, the JAK-STAT Pathway, and the PI3K/Akt pathway. Bosutinib is considered a second generation BCR-ABL inhibitor (Imatinib being the progenitor) that inhibits BCR-ABL activity by binding a highly conserved ATP binding site to effectively lock the tyrosine kinase in an inactive conformation. As a result, phosphate is unable to be transferred from ATP to activate oncogenic signalling cascades. For greater detail, refer to the pathway titled BCR-ABL Action in CML Pathogenesis. Bosutinib is able to bind ABL with greater affinity than Imatinib, perhaps due to its ability to bind both inactive and intermediate conformations of the protein. It is therefore administered to patients with Imatinib resistance. Bosutinib may have a safer toxicity profile than both Imatinib and Dasatinib because it does not significantly inhibit the receptors KIT and PDGFR. Notably, Bosutinib is ineffective against the T315I mutation in BCR-ABL, and further research is necessary.

## Regulation
Ras activates (+) RAF
BCR-ABL/GRB2/GAB2/SOS1 complex (BCR-ABL1, GRB2, GAB2, SOS1) activates (+) Ras
MEK activates (+) MAPK
RAF activates (+) MEK
BCR-ABL/CRK/CRKL/CBL/PI3K complex (CRKL, BCR-ABL1, CRK, CBL, PIK3R1) activates (+) Akt
BCR-ABL/GRB2/GAB2/SOS1 complex (BCR-ABL1, GRB2, GAB2, SOS1) activates (+) BCR-ABL/CRK/CRKL/CBL/PI3K complex (CRKL, BCR-ABL1, CRK, CBL, PIK3R1)
Akt inhibits (-) FOXO
S-phase kinase-associated protein 2 (SKP2) inhibits (-) cyclin-dependent kinase inhibitor 1B
Akt activates (+) S-phase kinase-associated protein 2 (SKP2)
Serine/threonine-protein kinase mTOR (MTOR) activates (+) 70 kDa ribosomal protein S6 kinase
Akt activates (+) Serine/threonine-protein kinase mTOR (MTOR)
Bcl2-associated agonist of cell death (BAD) inhibits (-) Bcl-2-like protein 1 (BCL2L1)
Akt inhibits (-) Bcl2-associated agonist of cell death (BAD)
E3 ubiquitin-protein ligase Mdm2 (MDM2) inhibits (-) Cellular tumor antigen p53 (TP53)
Akt activates (+) E3 ubiquitin-protein ligase Mdm2 (MDM2)
BCR-ABL/GRB2/GAB2/SOS1 complex (BCR-ABL1, GRB2, GAB2, SOS1) activates (+) Tyrosine-protein kinase JAK2 (JAK2)
BCR-ABL/GRB2/GAB2/SOS1 complex (BCR-ABL1, GRB2, GAB2, SOS1) activates (+) STAT5A homodimer complex
Tyrosine-protein kinase JAK2 (JAK2) activates (+) STAT5A homodimer complex
Tyrosine-protein kinase JAK2 (JAK2) activates (+) Myc proto-oncogene protein (MYC)
Bosutinib inhibits (-) BCR-ABL

## Proteins
Ras; RAF; MEK; MAPK; Akt; S-phase kinase-associated protein 2 (SKP2, Q13309); E3 ubiquitin-protein ligase CBL (CBL, P22681); Serine/threonine-protein kinase mTOR (MTOR, P42345); Ribosomal protein S6 kinase beta-1 (RPS6KB1, P23443); Phosphatidylinositol 3-kinase regulatory subunit alpha (PIK3R1, P27986); Bcl2-associated agonist of cell death (BAD, Q92934); GRB2-associated-binding protein 2 (GAB2, Q9UQC2); Cyclin-dependent kinase inhibitor 1B (CDKN1B, P46527); Bcl-2-like protein 1 (BCL2L1, Q07817); Growth factor receptor-bound protein 2 (GRB2, P62993); Cellular tumor antigen p53 (TP53, P04637); Tyrosine-protein kinase JAK2 (JAK2, O60674); Signal transducer and activator of transcription 5A (STAT5A, P42229); Myc proto-oncogene protein (MYC, P01106); Son of sevenless homolog 1 (SOS1, Q07889); Adapter molecule crk (CRK, P46108); Bcr-abl1 fusion protein (BCR-ABL1, A8E194); E3 ubiquitin-protein ligase Mdm2 (MDM2, Q00987); FOXO; Crk-like protein (CRKL, P46109)

## Metabolites
Bosutinib

## References
PMID 17853901, PMID 21098337, PMID 22156549, PMID 29126136, PMID 1322798, PMID 10051406, PMID 8491186, PMID 10068651, PMID 9628581, PMID 16554811, PMID 22827337, PMID 11868160, PMID 17143285, PMID 1630456, PMID 8378094, PMID 8657152, PMID 8361759, PMID 15461802

Pathway: Bosutinib Inhibition of BCR-ABL Action Pathway (SMP0031698, PW032596)